Relations of Homo sapiens FGA in PathBank, through Pathway Commons
Pathway Commons derived these pairs by rule from the database's reactions. Any PMIDs belong to those reactions, and may not test the pair.

FGA has its state changed by F2 [PMID 1930190, 2384594, 2742826, 9459334, 9469622, 11833835 and 2 more]; PLG.